Trehalose biosynthesis in Mycobacterium sp. (strain MCS)

Class: Glycan biosynthesis

Member: Trehalose-6-phosphate synthase, gene otsA (Mmcs_4609), UniProt Q1B321, EC 2.4.1.15, 2.4.1.347
  ADP-alpha-D-glucose + D-glucose 6-phosphate = alpha,alpha-trehalose 6-phosphate + ADP + H(+) [RHEA:53880]
  CDP-alpha-D-glucose + D-glucose 6-phosphate = alpha,alpha-trehalose 6-phosphate + CDP + H(+) [RHEA:53884]
  GDP-alpha-D-glucose + D-glucose 6-phosphate = alpha,alpha-trehalose 6-phosphate + GDP + H(+) [RHEA:14605]
  TDP-alpha-D-glucose + D-glucose 6-phosphate = 5-methyl-UDP + alpha,alpha-trehalose 6-phosphate + H(+) [RHEA:53888]
  D-glucose 6-phosphate + UDP-alpha-D-glucose = alpha,alpha-trehalose 6-phosphate + UDP + H(+) [RHEA:18889]
  Evidence for the pathway: by similarity
